Regulon: UriR regulon
Species: Enterococcus faecalis V583
Database: RegPrecise 3
Biological process: Nucleoside utilization
Effector: Pyrimidine nucleoside
Regulator family: LacI
Regulator locus tag: EF0172
Regulog: UriR - Enterococcaceae
Regulator type: Transcription factor
Regulation mode: repressor
Size: 5 genes in 1 operons
Method: comparative genomics reconstruction; positions are relative to the first gene's start codon

Regulated operons:
- pdp-deoC-cdd-EF0177-EF0177. Site: ATAGTAAACTGGTTTACTAA at -84 (score 6.7). Genes: pdp (EF0173): Pyrimidine-nucleoside phosphorylase (EC 2.4.2.2); deoC (EF0174): Deoxyribose-phosphate aldolase (EC 4.1.2.4); cdd (EF0175): Cytidine deaminase (EC 3.5.4.5); EF0177 (EF0176): Predicted nucleoside ABC transporter, substrate-binding component; EF0177: Predicted nucleoside ABC transporter, substrate-binding component.
